Receptor: A0A2R8YGI3
Organism: Homo sapiens

Ligands in cell-cell communication lists:
- FN1 (Fibronectin): listed by OmniPath ligrecextra; PMID 11956183
- NID1 (Nidogen-1): listed by OmniPath ligrecextra; PMID 11956183
- NID2 (Nidogen-2): listed by OmniPath ligrecextra; PMID 11956183